aromatic amino acid biosynthetic process (GO:0009073)
Organism: Schizosaccharomyces pombe, Schizosaccharomyces pombe 972h-
Type: Gene Ontology causal activity model
source: https://www.researchgate.net/publication/237086259_Shikimate_pathway_in_yeast_cells_Enzymes_functioning_regulation_-_A_review/figures

Activities:
1. 3-deoxy-7-phosphoheptulonate synthase activity, enabled by aro3 [biological aspect of ancestor: GO_REF:0000033]
   phosphonatoenolpyruvate (located in cytosol) + D-erythrose 4-phosphate(2-) (located in cytosol) => 7-phospho-2-dehydro-3-deoxy-D-arabino-heptonate (located in cytosol)
   occurs in: cytosol [PMID 16823372]
   part of: chorismate biosynthetic process [GO_REF:0000111]

2. 3-deoxy-7-phosphoheptulonate synthase activity, enabled by aro4 [biological aspect of ancestor: GO_REF:0000033]
   occurs in: cytosol [PMID 16823372]
   output: 7-phospho-2-dehydro-3-deoxy-D-arabino-heptonate (located in cytosol) [GO_REF:0000033]
   part of: chorismate biosynthetic process [GO_REF:0000111]

3. 3-dehydroquinate synthase activity, enabled by aro1 [sequence orthology: GO_REF:0000024]
   7-phospho-2-dehydro-3-deoxy-D-arabino-heptonate (located in cytosol) => 3-dehydroquinate (located in cytosol) [GO_REF:0000024]
   occurs in: cytosol [PMID 16823372]
   part of: chorismate biosynthetic process [GO_REF:0000033]

4. 3-dehydroquinate dehydratase activity, enabled by aro1 [sequence orthology: GO_REF:0000024]
   3-dehydroquinate (located in cytosol) => 3-dehydroshikimate (located in cytosol) [GO_REF:0000024]
   occurs in: cytosol [PMID 16823372]
   part of: chorismate biosynthetic process [GO_REF:0000111]

5. shikimate 3-dehydrogenase (NADP+) activity, enabled by aro1 [sequence orthology: GO_REF:0000024]
   3-dehydroshikimate (located in cytosol) => shikimate (located in cytosol) [GO_REF:0000024]
   occurs in: cytosol [PMID 16823372]
   part of: chorismate biosynthetic process [GO_REF:0000033]

6. shikimate kinase activity, enabled by aro1 [sequence orthology: GO_REF:0000024]
   shikimate (located in cytosol) => 3-phosphonatoshikimate(3-) (located in cytosol)
   occurs in: cytosol [PMID 16823372]
   part of: chorismate biosynthetic process [GO_REF:0000033]

7. 3-phosphoshikimate 1-carboxyvinyltransferase activity, enabled by aro1 [biological aspect of ancestor: GO_REF:0000033]
   3-phosphonatoshikimate(3-) (located in cytosol) + phosphonatoenolpyruvate (located in cytosol) => 5-O-(1-carboxylatovinyl)-3-phosphonatoshikimate (located in cytosol) [GO_REF:0000033]
   occurs in: cytosol [PMID 16823372]
   part of: chorismate biosynthetic process [GO_REF:0000033]

8. chorismate synthase activity, enabled by aro2 [biological aspect of ancestor: GO_REF:0000033]
   5-O-(1-carboxylatovinyl)-3-phosphonatoshikimate (located in cytosol) => chorismate(2-) (located in cytosol (part of cytosol)) [GO_REF:0000033]
   occurs in: cytosol [PMID 16823372]
   part of: chorismate biosynthetic process [GO_REF:0000111]

9. anthranilate synthase activity, enabled by trp3 [evidence: GO_REF:0000116]
   chorismate(2-) (located in cytosol (part of cytosol)) + L-glutamine (located in cytosol) => anthranilate (located in cytosol) + pyruvate (located in cytosol) + L-glutamate(1-) (located in cytosol) [GO_REF:0000033]
   occurs in: cytosol [PMID 16823372]
   part of: L-tryptophan biosynthetic process [GO_REF:0000033, PMID 24186364]

10. chorismate mutase activity, enabled by aro7 [biological aspect of ancestor: GO_REF:0000033]
   chorismate(2-) (located in cytosol (part of cytosol)) => (1s,4s)-prephenate(2-) (located in cytosol) [GO_REF:0000033]
   occurs in: cytosol [PMID 16823372]
   part of: chorismate biosynthetic process [GO_REF:0000111]
   small-molecule inhibitor (-): L-tyrosine zwitterion (located in cytosol)

11. prephenate dehydrogenase (NAD+) activity, enabled by tyr1 [biological aspect of ancestor, mutant phenotype: GO_REF:0000033, PMID 15704224]
   (1s,4s)-prephenate(2-) (located in cytosol) => 3-(4-hydroxyphenyl)pyruvate (located in cytosol) [GO_REF:0000033]
   occurs in: cytosol [PMID 16823372]
   part of: L-tyrosine biosynthetic process [GO_REF:0000033, PMID 15704224, PMID 17248775]

12. L-tyrosine:2-oxoglutarate transaminase activity, enabled by SPAC56E4.03
   3-(4-hydroxyphenyl)pyruvate (located in cytosol) => L-tyrosine zwitterion (located in cytosol)
   occurs in: cytosol [PMID 16823372]
   part of: L-tyrosine biosynthetic process [GO_REF:0000051]

13. tyrosine-tRNA ligase activity, enabled by SPCC576.06c [biological aspect of ancestor: GO_REF:0000033]
   input: L-tyrosine zwitterion (located in mitochondrial matrix) [GO_REF:0000033]; SPMITTRNATYR.01
   occurs in: mitochondrial matrix [GO_REF:0000111]
   part of: tRNA aminoacylation for mitochondrial protein translation [GO_REF:0000033]

14. L-tyrosine transmembrane transporter activity, enabled by protein
   L-tyrosine zwitterion (located in cytosol) => L-tyrosine zwitterion (located in mitochondrial matrix)
   occurs in: mitochondrial inner membrane
   part of: tyrosine transport

15. prephenate dehydratase activity, enabled by pha2 [biological aspect of ancestor: GO_REF:0000033]
   (1s,4s)-prephenate(2-) (located in cytosol) => keto-phenylpyruvate (located in cytosol) [GO_REF:0000033]
   occurs in: cytosol [PMID 16823372]
   part of: L-phenylalanine biosynthetic process [PMID 17622533]

16. L-phenylalanine:2-oxoglutarate transaminase activity, enabled by SPAC56E4.03 [evidence: GO_REF:0000003]
   keto-phenylpyruvate (located in cytosol) => L-phenylalanine zwitterion (located in cytosol) [GO_REF:0000003]
   occurs in: cytosol [PMID 16823372]
   part of: L-phenylalanine biosynthetic process [GO_REF:0000111]

17. phenylalanine-tRNA ligase activity, enabled by msf1 [biological aspect of ancestor: GO_REF:0000033]
   L-phenylalanine zwitterion (located in mitochondrial matrix) + SPMITTRNAPHE.01 => Phe-tRNA(Phe)
   occurs in: mitochondrial matrix [GO_REF:0000111]
   part of: tRNA aminoacylation for protein translation [GO_REF:0000033]

18. amino acid transmembrane transporter activity, enabled by protein
   L-phenylalanine zwitterion (located in cytosol) => L-phenylalanine zwitterion (located in mitochondrial matrix)
   occurs in: mitochondrial inner membrane
   part of: phenylalanine transport

19. hypoxanthine phosphoribosyltransferase activity, enabled by hpt1 [biological aspect of ancestor, direct assay: GO_REF:0000033, PMID 5123876]
   occurs in: cytosol [GO_REF:0000111]
   output: 5-O-phosphonato-alpha-D-ribofuranosyl diphosphate(5-) (located in cytosol) [GO_REF:0000033, PMID 5123876]
   part of: hypoxanthine metabolic process [GO_REF:0000033]

20. anthranilate phosphoribosyltransferase activity, enabled by trp4 [sequence orthology: GO_REF:0000024]
   anthranilate (located in cytosol) + 5-O-phosphonato-alpha-D-ribofuranosyl diphosphate(5-) (located in cytosol) => N-(5-phosphonato-beta-D-ribosyl)anthranilate (located in cytosol) [GO_REF:0000024]
   occurs in: cytosol [GO_REF:0000033, PMID 16823372]
   part of: L-tryptophan biosynthetic process [GO_REF:0000033, PMID 17248775]

21. phosphoribosylanthranilate isomerase activity, enabled by trp1 [mutant phenotype: PMID 24186364]
   N-(5-phosphonato-beta-D-ribosyl)anthranilate (located in cytosol) => 1-(2-carboxylatophenylamino)-1-deoxy-D-ribulose 5-phosphate(3-) (located in cytosol) [PMID 24186364]
   occurs in: cytosol [PMID 16823372]
   part of: L-tryptophan biosynthetic process [GO_REF:0000033, PMID 24186364]

22. indole-3-glycerol-phosphate synthase activity, enabled by trp1 [mutant phenotype: PMID 24186364]
   1-(2-carboxylatophenylamino)-1-deoxy-D-ribulose 5-phosphate(3-) (located in cytosol) => (1S,2R)-1-C-(indol-3-yl)glycerol 3-phosphate(2-) (located in cytosol) [PMID 24186364]
   occurs in: cytosol [PMID 16823372]
   part of: L-tryptophan biosynthetic process [GO_REF:0000033, PMID 24186364]

23. tryptophan synthase activity, enabled by trp2 [biological aspect of ancestor: GO_REF:0000033]
   (1S,2R)-1-C-(indol-3-yl)glycerol 3-phosphate(2-) (located in cytosol) + L-serine (located in cytosol) => L-tryptophan zwitterion (located in cytosol) [GO_REF:0000033]
   occurs in: cytosol [PMID 16823372]
   part of: L-tryptophan biosynthetic process [GO_REF:0000033]

24. tryptophan-tRNA ligase activity, enabled by msw1 [biological aspect of ancestor: GO_REF:0000033]
   L-tryptophan zwitterion (located in mitochondrial matrix) + SPMITTRNATRP.01 => Trp-tRNA(Trp) [GO_REF:0000033]
   occurs in: mitochondrial matrix [GO_REF:0000033]
   part of: tRNA aminoacylation for mitochondrial protein translation [GO_REF:0000111]

25. aromatic amino acid transmembrane transporter activity, enabled by protein
   L-tryptophan zwitterion (located in cytosol) => L-tryptophan zwitterion (located in mitochondrial matrix)
   occurs in: mitochondrial inner membrane
   part of: L-tryptophan transmembrane transport

Gene products: SPAC56E4.03, SPCC576.06c, SPMITTRNAPHE.01, SPMITTRNATRP.01, SPMITTRNATYR.01, aro1, aro2, aro3, aro4, aro7, hpt1, msf1, msw1, pha2, trp1, trp2, trp3, trp4, tyr1